iEcHS_1320: Glyoxylate Metabolism
Organism: Escherichia coli HS
4 reactions and 4 genes.

reaction | equation | compartment | EC | gene rule | PMID
Glyoxalate carboligase | 2 Glyoxylate + H+ -> 2-Hydroxy-3-oxopropanoate + CO2 | cytosol | 4.1.1.47 | gcl | -
Glycerate kinase | ATP + (R)-Glycerate -> 3-Phospho-D-glycerate + ADP + H+ | cytosol | 2.7.1.31 | EcHS_A0587 | -
Glycolate dehydrogenase (NAD) | Glyoxylate + H+ + NADH -> Glycolate + NAD+ | cytosol | 1.1.1.79, 1.1.1.26, 1.1.1.29 | tkrA or EcHS_A1151 | -
Glycolate dehydrogenase (NADP) | Glyoxylate + H+ + NADPH -> Glycolate + NADP+ | cytosol | 1.1.1.79 | EcHS_A1151 or tkrA | -

Genes: gcl, EcHS_A0587, tkrA, EcHS_A1151